MNXR203455: reaction in the MetaNetX namespace

Reaction: 5'-deoxyadenosine (MNXM1103313) + N-acetyl-L-phosphinothricin (MNXM2844) + cob(III)alamin (MNXM736798) + L-methionine (MNXM738804) = S-adenosyl-L-methionine (MNXM1363767) + N-acetyl-demethyl-L-phosphinothricin (MNXM4699) + Methylcobalamin (MNXM727391)
Mass and charge balanced.
Compounds:
- 5'-deoxyadenosine (MNXM1103313; chebi:17319), C10H13N5O3, charge 0, SMILES C[C@H]1O[C@@H](N2C=NC3=C2N=CN=C3N)[C@H](O)[C@@H]1O
- N-acetyl-L-phosphinothricin (MNXM2844; chebi:90940), C7H12NO5P, charge -2, SMILES CC(=O)N[C@@H](CCP(C)(=O)[O-])C(=O)[O-]
- cob(III)alamin (MNXM736798; seedM:cpd31979), C62H87CoN13O14P, charge 0, SMILES CC1=C(C)C=C2C(=C1)N1C=[N+]2[C@H]2O[C@H](CO)[C@@H](OP(=O)([O-])O[C@H](C)CNC(=O)CC[C@@]3(C)C4=C(C)C5=[N+]6C(=CC7=C(CCC(N)=O)[C@](C)(CC(N)=O)C8=C(C)C9=[N+]%10[C@@](C)([C@@H]([C@@H]3CC(N)=O)N4[Co-2]16%10N78)[C@@](C)(CC(N)=O)[C@@H]9CCC(N)=O)C(C)(C)[C@@H]5CCC(N)=O)[C@H]2O
- L-methionine (MNXM738804; chebi:57844), C5H11NO2S, charge 0, SMILES CSCC[C@H]([NH3+])C(=O)[O-]
- S-adenosyl-L-methionine (MNXM1363767; chebi:59789), C15H23N6O5S, charge 1, SMILES C[S+](CC[C@H]([NH3+])C(=O)[O-])C[C@H]1O[C@@H](N2C=NC3=C2N=CN=C3N)[C@H](O)[C@@H]1O
- N-acetyl-demethyl-L-phosphinothricin (MNXM4699; chebi:86401), C6H10NO5P, charge -2, SMILES CC(=O)N[C@@H](CC[PH](=O)[O-])C(=O)[O-]
- Methylcobalamin (MNXM727391; seedM:cpd12878), C63H90CoN13O14P, charge -1, SMILES CC1=C(C)C=C2C(=C1)N1C=[N+]2[C@H]2O[C@H](CO)[C@@H](OP(=O)([O-])O[C@H](C)CNC(=O)CC[C@@]3(C)C4=C(C)C5=[N+]6C(=CC7=C(CCC(N)=O)[C@](C)(CC(N)=O)C8=C(C)C9=[N+]%10[C@@](C)([C@@H]([C@@H]3CC(N)=O)N4[Co-3]16%10(C)N78)[C@@](C)(CC(N)=O)[C@@H]9CCC(N)=O)C(C)(C)[C@@H]5CCC(N)=O)[C@H]2O

The same reaction in each source database:
- MetaCyc RXN-23826: S-adenosyl-L-methionine + N-acetyldemethyl-L-phosphinothricin + methylcob(III)alamin => cob(III)alamin + N-acetylphosphinothricin + 5'-deoxyadenosine + L-methionine
- Rhea 81891: N-acetyl-demethyl-L-phosphinothricin + methylcob(III)alamin + S-adenosyl-L-methionine = N-acetyl-L-phosphinothricin + cob(III)alamin + 5'-deoxyadenosine + L-methionine
